myo-inositol 1,3,4,6-tetrakisphosphate(8-) (Homo sapiens): relations recorded in Recon X
The pairs below are inferred automatically from reactions and complexes. Any citations are for those, not for the pair itself.

myo-inositol 1,3,4,6-tetrakisphosphate(8-) is produced from 1D-myo-inositol 1,3,4-trisphosphate(6-) [PMID 2906139, 8662638, 11042108, 18272466].
myo-inositol 1,3,4,6-tetrakisphosphate(8-) is used to produce myo-inositol 1,3,4,5,6-pentakisphosphate(10-) [PMID 2906139, 12027805, 12223481, 16293229].